Organism: Homo sapiens

Regulation collected from pathway and interaction resources:
1. AR (Androgen receptor) regulates transcription of [this gene product] [HTRIdb; PMID 20610535]

Intercellular roles and location: cell surface, ecm, extracellular, intracellular, plasma membrane transmembrane, secreted, transmembrane, transmembrane predicted

Target: THSD1
Identifier: Q9NS62
Protein name: Thrombospondin type-1 domain-containing protein 1